HEMGN: pathway-derived functional interactions
Reactome functional interaction network. Organism: Homo sapiens.

- HEMGN is acted on by [expression control] CEBPB, FOXA1, FOXA2, GATA1, GATA2, HNF4A, HNF4G, TAL1.